Text mining of the figure suggests these Homo sapiens genes: RPL5, RPL11, MDM2

Caption: The 5S RNP complex (RPL5, RPL11 and 5S rRNA) regulates MDM2-p53 in response to cellular stress. Schematic overview showing the role of the 5S RNP in coupling disturbances in ribosome production that can be triggered by inhibitors of ribosomal RNA synthesis, mutations in essential ribosome components, nutrient stress, and replicative stress. Stabilization of p53 in response to illegtimate activation of oncogenes (c-Myc) relies partially on 5S RNP. Oncogenic stress also induces the ARF tumor suppressor that in turn inhibits ribosome biogenesis. Besides, ARF interacts with 5S RNP through RPL11/MDM2 association. Not shown in the figure is the DNA damage sensing pathway through ATM/ATR kinases that is connected to ARF and p53.
Paper: Role of ribosomal protein mutations in tumor development (Review). KAVEH M. GOUDARZI, et al. Int J Oncol. 2016 Apr;48(4):1313-1324. PMC4777597, F1
Pathway figure: The 5S RNP complex (RPL5, RPL11 and 5S rRNA) regulates MDM2-p53 in response to cellular stress
